Schematic diagram showing the proposed model involved in the cAMP regulation of BDNF-induced collapse
cAMP-Mediated Regulation of Neurotrophin-Induced Collapse of Nerve Growth Cones. Qun Wang, et al. J Neurosci. 1998 Jul 1;18(13):4973-4984. PMC6792562, F8

Schematic diagram showing the proposed model involved in the cAMP regulation of BDNF-induced collapse. Activation of TrkB receptors by BDNF induces multiple intracellular signaling cascades including a Ca2+ influx through Ca2+ channels, and the Ca2+pathway mediates the collapsing effect (double lineswith arrows). Although the unknown protein X is involved in the main Ca2+-signaling pathway for collapse, its activity can be modulated by phosphorylation and dephosphorylation by cAMP-dependent activity (single lines witharrows). PKA phosphorylates and inactivates (−) X, whereas phosphotase(s) dephosphorylate(s) and activate(s) (+) X. An equilibrium between the active and inactive X is likely reached in the cell. Experimental manipulation of PKA activity by (Rp)-cAMP or (Sp)-cAMP (dashed lines with arrows) can change the equilibrium and thus regulate the collapsing effect of BDNF. Activation of PKA by (Sp)-cAMP causes more X to become inactive, leading to the blockade of the collapsing effect; inhibition of the resting level of PKA activity by (Rp)-cAMP results in more active X, leading to the potentiation of the collapsing effect induced by the low concentrations of BDNF. Alternatively, the cAMP-mediated regulation can be upstream of Ca2+. In this case, the protein X mediates BDNF-induced Ca2+ influx required for growth cone collapse (dotted double lines witharrows), and its activity can be regulated by cAMP-dependent activity in a similar way.

Automatic matches of the figure's words to Homo sapiens gene names (unchecked): PRKACG, ACTA1, ACTC1, ACTG1, ACTA2, ACTB, PRKACA, PRKACB, PRKAR1A, PRKAR1B, PRKAR2A, NTRK2, ACTG2, PRKAR2B
